D-xylose-binding periplasmic protein (xylF, b3566, UniProt P37387)

Organism: Escherichia coli K-12 MG1655
Location: Periplasm
General function: Carbohydrate transport and metabolism
Specific function: Involved in the high-affinity D-xylose membrane transport system. Binds with high affinity to xylose

Metabolites:
Adenosine triphosphate; ADP; D-Xylose; Hydrogen ion; Phosphate; Water

References:
PMID 9278503, PMID 16738553, PMID 9298646, PMID 8041620, PMID 8581399